A drug

Properties
Formula: C20H25NO2. HBr
Exact mass: 391.1147
Mol weight: 392.33

Efficacy
Menstruation disorder agent

Class
Hormonal agent
DG01986  Estrogen
DG01584  Estrogen receptor agonist

Name of this drug: Estrazinol hydrobromide (USAN)
KEGG drug D04068

Classification
Drug groups > Hormonal agent > DG01986  Estrogen
Drug groups > Hormonal agent > DG01584  Estrogen receptor agonist

Comment
Estrogen

Cross-references
CAS: 15179-97-2
PubChem: 47206025
LigandBox: D04068
